Iron-sulfur cluster biosynthesis in Yersinia pestis

Class: Cofactor biosynthesis

Member: Cysteine desulfuration protein SufE, gene sufE (YPO2399), UniProt Q74TH2
  Location: Cytoplasm
  Function: Participates in cysteine desulfuration mediated by SufS. Cysteine desulfuration mobilizes sulfur from L-cysteine to yield L-alanine and constitutes an essential step in sulfur metabolism for biosynthesis of a variety of sulfur-containing biomolecules. Functions as a sulfur acceptor for SufS, by mediating the direct transfer of the sulfur atom from the S-sulfanylcysteine of SufS, an intermediate product of cysteine desulfuration process.
  Evidence for the pathway: by sequence model
Member: Cysteine desulfurase, gene sufS (YPO2400), UniProt Q8D0M6, EC 2.8.1.7, 4.4.1.16
  (sulfur carrier)-H + L-cysteine = (sulfur carrier)-SH + L-alanine [RHEA:43892]
  L-selenocysteine + AH2 = hydrogenselenide + L-alanine + A + H(+) [RHEA:11632]
  Cofactors: pyridoxal 5'-phosphate
  Location: Cytoplasm
  Evidence for the pathway: by sequence model
